A human signalling or metabolic network element (an asterisk marks a variant)

Definition
LPA -> LPAR -> GNA12/13 -> (ARHGEF12,ARHGEF1,ARHGEF11) -> RHOA -> ROCK1/2

Steps
Step 1: LPA (1-Acyl-sn-glycerol 3-phosphate) activates LPAR (LPAR1, LPAR2, LPAR3, LPAR4, LPAR5).
Step 2: LPAR activates GNA12/13 (GNA12, GNA13).
Step 3: GNA12/13 activates (ARHGEF12,ARHGEF1,ARHGEF11).
Step 4: (ARHGEF12,ARHGEF1,ARHGEF11) activates RHOA.
Step 5: RHOA activates ROCK1/2 (ROCK1, ROCK2).

Metabolites
- 1-Acyl-sn-glycerol 3-phosphate (C00681)

Genes
- LPAR1; lysophosphatidic acid receptor 1 (GeneID 1902)
- LPAR2; lysophosphatidic acid receptor 2 (GeneID 9170)
- LPAR3; lysophosphatidic acid receptor 3 (GeneID 23566)
- LPAR4; lysophosphatidic acid receptor 4 (GeneID 2846)
- LPAR5; lysophosphatidic acid receptor 5 (GeneID 57121)
- GNA12; G protein subunit alpha 12 (GeneID 2768)
- GNA13; G protein subunit alpha 13 (GeneID 10672)
- ARHGEF12; Rho guanine nucleotide exchange factor 12 (GeneID 23365)
- ARHGEF1; Rho guanine nucleotide exchange factor 1 (GeneID 9138)
- ARHGEF11; Rho guanine nucleotide exchange factor 11 (GeneID 9826)
- RHOA; ras homolog family member A (GeneID 387)
- ROCK1; Rho associated coiled-coil containing protein kinase 1 (GeneID 6093)
- ROCK2; Rho associated coiled-coil containing protein kinase 2 (GeneID 9475)

This network is LPA-GNA12/13-RhoA signaling pathway.
KEGG network element N01097, Homo sapiens
Type: Reference

Network maps
- Pathogenic Escherichia coli (nt06180)

Pathways
- Regulation of actin cytoskeleton (hsa04810)

References
- Kozasa T et al. Signalling mechanisms of RhoGTPase regulation by the heterotrimeric G proteins G12 and G13. J Biochem 150:357-69 (2011) doi:10.1093/jb/mvr105
- O'Connor K and Chen M. Dynamic functions of RhoA in tumor cell migration and invasion. Small GTPases 4:141-7 (2013) doi:10.4161/sgtp.25131
- Riaz A et al. G-Protein-Coupled Lysophosphatidic Acid Receptors and Their Regulation of AKT Signaling. Int J Mol Sci 17:215 (2016) doi:10.3390/ijms17020215
